MICB
Organism: Homo sapiens
Identifier: Q29980
Protein name: MHC class I polypeptide-related sequence B

Regulation collected from pathway and interaction resources:
- KLRK1 (NKG2-D type II integral membrane protein) acts on MICB [Cellinker, HPRD; PMID 23679194, 12902493]
- Signalling regulators without a cited paper, each activates MICB: KLRD1 [Wang]
- SP1 (Transcription factor Sp1) induces transcription of MICB [ExTRI, TRRUST, DoRothEA confidence D; PMID 19139882, 23527639]
- AR (Androgen receptor) regulates transcription of MICB [HTRIdb; PMID 20610535]
- ESR1 (Estrogen receptor) induces transcription of MICB [PAZAR, TRRUST, DoRothEA confidence A; PMID 23527639]
- GATA2 (Endothelial transcription factor GATA-2) induces transcription of MICB [PAZAR, Pavlidis2021, DoRothEA confidence D; PMID 27528231]
- HDAC1 (Histone deacetylase 1) represses transcription of MICB [TRRUST; PMID 17625602]
- HSF1 (Heat shock factor protein 1) induces transcription of MICB [TRRUST, DoRothEA confidence D; PMID 19139882]
- SP3 (Transcription factor Sp3) induces transcription of MICB [ExTRI, TRRUST, DoRothEA confidence D; PMID 23527639]
- STAT3 (Signal transducer and activator of transcription 3) induces transcription of MICB [Pavlidis2021; PMID 21257710]

Intercellular roles and location: adhesion, cell adhesion, cell surface, cell surface ligand, extracellular, intracellular, ligand, plasma membrane, plasma membrane transmembrane, receptor, secreted, transmembrane